Reaction: ADP (MNXM40333) [side 1] + dUTP (MNXM452) [side 2] = ADP (MNXM40333) [side 2] + dUTP (MNXM452) [side 1]
Mass and charge balanced. Transport between compartments.
Compounds:
- ADP (MNXM40333; chebi:456216), C10H12N5O10P2, charge -3, SMILES NC1=NC=NC2=C1N=CN2[C@@H]1O[C@H](COP(=O)([O-])OP(=O)([O-])[O-])[C@@H](O)[C@H]1O
- dUTP (MNXM452; chebi:61555), C9H11N2O14P3, charge -4, SMILES O=C1C=CN([C@H]2C[C@H](O)[C@@H](COP(=O)([O-])OP(=O)([O-])OP(=O)([O-])[O-])O2)C(=O)N1

The same reaction in each source database:
- BiGG: ADP C10H12N5O10P2 [cytosol] + DUTP C9H11N2O14P3 [mitochondrion] = DUTP C9H11N2O14P3 [cytosol] + ADP C10H12N5O10P2 [mitochondrion]
- ModelSEED: ADP [inside] + dUTP [outside] = ADP [outside] + dUTP [inside]
- VMH: ADP [mitochondrion] + dUTP [cytosol] => ADP [cytosol] + dUTP [mitochondrion]

Names: DUTP transport via ADP antiport; JM_Cre_759; JM_Cre_761

Source identifiers: BiGG DNDPt42m, ModelSEED rxn34171, ModelSEED rxn34172, VMH DNDPt42m
MetaNetX MNXR97655
